Rv1473A regulon
Mycobacterium tuberculosis H37Rv, Abasy Atlas

Regulator gene: transcriptional regulator

Targets (42):
- Rv1324, thioredoxin: weak evidence
- rplX, 50S ribosomal protein L24: weak evidence
- Rv0034, hypothetical protein: weak evidence
- Rv3719, hypothetical protein: weak evidence
- Rv0759c, hypothetical protein: weak evidence
- Rv1480, hypothetical protein: weak evidence
- rplK, 50S ribosomal protein L11: weak evidence
- ppe66, PPE family protein PPE66: weak evidence
- Rv3737, transmembrane protein: weak evidence
- Rv0813c, hypothetical protein: weak evidence
- Rv2806, membrane protein: weak evidence
- Rv3814c, acyltransferase: weak evidence
- Rv0650, sugar kinase: weak evidence
- Rv3898c, hypothetical protein: weak evidence
- crtB, phytoene synthase: weak evidence
- Rv2804c, hypothetical protein: weak evidence
- PE20, PE family protein PE20: weak evidence
- Rv3193c, transmembrane protein: weak evidence
- PE26, PE family protein PE26: weak evidence
- Rv1751, oxidoreductase: weak evidence
- Rv3718c, hypothetical protein: weak evidence
- prfB, peptide chain release factor PrfB: weak evidence
- Rv1635c, mannosyltransferase: weak evidence
- rplB, 50S ribosomal protein L2: weak evidence
- lpqH, lipoprotein LpqH: weak evidence
- moaE1, molybdopterin synthase catalytic subunit 1: weak evidence
- Rv3387, transposase: weak evidence
- narS, sensor histidine kinase NarS: weak evidence
- Rv0787, hypothetical protein: weak evidence
- Rv0786c, hypothetical protein: weak evidence
- Rv2517c, hypothetical protein: weak evidence
- ispF, 2C-methyl-D-erythritol 2,4-cyclodiphosphate synthase: weak evidence
- Rv3104c, transmembrane protein: weak evidence
- ftsE, cell division ATP-binding protein FtsE: weak evidence
- PPE35, PPE family protein PPE35: weak evidence
- Rv0247c, succinate dehydrogenase iron-sulfur subunit: weak evidence
- recF, DNA replication/repair protein RecF: weak evidence
- sugB, sugar ABC transporter permease SugB: weak evidence
- ldtB, L,D-transpeptidase LdtB: weak evidence
- Rv2025c, cation efflux system protein: weak evidence
- Rv1686c, ABC transporter permease: weak evidence
- Rv2516c, hypothetical protein: weak evidence
